EC 2.8.2.15: steroid sulfotransferase (BRENDA) (part 1 of 3)
KEGG pathways: Steroid hormone biosynthesis

Singer, S.S.; Gebhart, J.; Hess, E. Enzymatic sulfation of steroids. V. Partial purification and some properties of sulfotransferase III, the major glucocorticoid sulfotransferase of liver cytosol from male rats (1978), Can. J. Biochem., 56, 1028-1035.
Organisms: Rattus norvegicus
Protein: rat; CDR Fisher, male
Natural substrates and products: 3'-phosphoadenylylsulfate + dehydroepiandrosterone <=> adenosine 3',5'-bisphosphate + dehydroepiandrosterone 3-sulfate (enzymatic sulfation of steroids)
Substrates and products: 3'-phosphoadenylylsulfate + 17beta-estradiol <=> adenosine 3',5'-bisphosphate + ?; 3'-phosphoadenylylsulfate + cortisol <=> adenosine 3',5'-bisphosphate + cortisol sulfate; 3'-phosphoadenylylsulfate + dehydroepiandrosterone <=> adenosine 3',5'-bisphosphate + dehydroepiandrosterone 3-sulfate; 3'-phosphoadenylylsulfate + testosterone <=> adenosine 3',5'-bisphosphate + testosterone sulfate
Metals and ions: Ba2+ (markedly activated by 5 mM divalent cations); Ca2+ (markedly activated by 5 mM divalent cations); Co2+ (markedly activated by 5 mM divalent cations); Cr2+ (markedly activated by 5 mM divalent cations); Mg2+ (markedly activated by 5 mM divalent cations); Mn2+ (most effective, markedly activated by 5 mM divalent cations); Ni2+ (markedly activated by 5 mM divalent cations)
Inhibitors (-): Cd2+ (strongly inhibited by 5 mM); corticosterone (competitive inhibitor, inhibits cortisol sulfotransferase activity); cortisol; cortisone; dehydroepiandrosterone (competitive inhibitor, inhibits cortisol sulfotransferase activity); deoxycorticosterone (competitive inhibitor, inhibits cortisol sulfotransferase activity); estradiol-17beta (competitive inhibitor, inhibits cortisol sulfotransferase activity); unaffected by 8 mM ADP, ATP, and AMP, diethylstilbestrol, cortisone and cholesterol are no inhibitors for the purified enzyme; p-hydroxymercuribenzoate; progesterone (competitive inhibitor, inhibits cortisol sulfotransferase activity); testosterone (competitive inhibitor, inhibits cortisol sulfotransferase activity); Zn2+ (strongly inhibited by 5 mM)
KM: 0.00628 mM for 3'-phosphoadenylylsulfate (pH 6.8, 37.5°C); 0.00682 mM for cortisol (pH 6.8, 37.5°C)
Specific activity: 0.000978 µmol/min/mg
Localisation: cytoplasm; cytosol
Source tissue: liver
Molecular weight: 61500 Da (gel filtration); 65000 Da (sedimentation velocity experiment in preparative ultracentrifuge)
pH optimum: 6
Storage: -20°C, partially purified enzyme, stable for at least 3 months
Purification: partial
Names used: STIII; sulfotransferase III

Adams, J.B.; McDonald, D. Enzymic synthesis of steroid sulphates. XII. Isolation of dehydroepiandrosterone sulphotransferase from human adrenals by affinity chromatography (1979), Biochim. Biophys. Acta, 567, 144-153.
Organisms: Homo sapiens
Protein: human
Substrates and products: 3'-phosphoadenylylsulfate + 17beta-estradiol <=> adenosine 3',5'-bisphosphate + ? (estra-1,3,5(10)-triene-3,17alpha-diol); 3'-phosphoadenylylsulfate + 3alpha-hydroxy-5alpha-androstan-17-one <=> adenosine 3',5'-bisphosphate + 5alpha-androstan-17-one 3-sulfate (androsterone; product: androsterone sulfate); 3'-phosphoadenylylsulfate + 3beta-hydroxy-5alpha-androstan-17-one <=> adenosine 3',5'-bisphosphate + 5alpha-androstan-17-one 3-sulfate (epiandrosterone); 3'-phosphoadenylylsulfate + androst-5-ene-3beta17alpha-diol <=> adenosine 3',5'-bisphosphate + ?; 3'-phosphoadenylylsulfate + cholesterol <=> adenosine 3',5'-bisphosphate + cholesterol sulfate (sulfurylated at low rate); 3'-phosphoadenylylsulfate + etiocholanone <=> adenosine 3',5'-bisphosphate + etiocholanone sulfate (3alpha-hydroxy-5beta-androstan-17-one; product: 5beta-androstan-17-one 3-sulfate); 3'-phosphoadenylylsulfate + pregnenolone <=> adenosine 3',5'-bisphosphate + pregnenolone sulfate (product: pregn-5-en-20-one 3-sulfate); 3'-phosphoadenylylsulfate + testosterone <=> adenosine 3',5'-bisphosphate + testosterone sulfate (17beta-hydroxyandrost-4-en-3-one; product: androst-4-en-3-one 17-sulfate)
Specific activity: 0.0073 µmol/min/mg
Localisation: cytosol
Source tissue: adrenal cortex; adrenal gland
Subunits: dimer (2 * 35000, SDS-PAGE); dimer (2 * 34500, SDS-PAGE); dimer (2 * 35000, amino acid analysis)
Molecular weight: 34500 Da (2 * 34500, SDS-PAGE); 35000 Da (2 * 35000, SDS-PAGE); 35000 Da (2 * 35000, amino acid analysis); 68000 Da (sucrose density gradient ultracentrifugation)
Storage: 0°C, redialyzed againstTris/thiol buffer, stored under N2, activity retains for at least 4 weeks

Adams, J.B.; McDonald, D. Enzymic synthesis of steroid sulphates. XIII. Isolation and properties of dehydroepiandrosterone sulphotransferase from human foetal adrenals (1980), Biochim. Biophys. Acta, 615, 275-278.
Organisms: Homo sapiens
Protein: human
Natural substrates and products: 3'-phosphoadenylylsulfate + dehydroepiandrosterone <=> adenosine 3',5'-bisphosphate + dehydroepiandrosterone 3-sulfate (3beta-hydroxyandrost-5-en-17-one)
Substrates and products: 3'-phosphoadenylylsulfate + 11-deoxycorticosterone <=> adenosine 3',5'-bisphosphate + 11-deoxycorticosterone sulfate (21-hydroxypregn-4-en-3,20-dione; product: pregn-4-en-3-one 21-sulfate); 3'-phosphoadenylylsulfate + 17alpha-estradiol <=> adenosine 3',5'-bisphosphate + ? (estra-1,3,5(10)-triene-3,17alpha-diol); 3'-phosphoadenylylsulfate + 17beta-estradiol <=> adenosine 3',5'-bisphosphate + ? (estra-1,3,5(10)-triene-3,17alpha-diol); 3'-phosphoadenylylsulfate + 3alpha-hydroxy-5alpha-androstan-17-one <=> adenosine 3',5'-bisphosphate + 5alpha-androstan-17-one 3-sulfate (androsterone; product: androsterone sulfate); 3'-phosphoadenylylsulfate + 3beta-hydroxy-5alpha-androstan-17-one <=> adenosine 3',5'-bisphosphate + 5alpha-androstan-17-one 3-sulfate (epiandrosterone); 3'-phosphoadenylylsulfate + androst-5-ene-3beta,17beta-diol <=> adenosine 3',5'-bisphosphate + ?; 3'-phosphoadenylylsulfate + androst-5-ene-3beta17alpha-diol <=> adenosine 3',5'-bisphosphate + ?; 3'-phosphoadenylylsulfate + epitestosterone <=> adenosine 3',5'-bisphosphate + epitestosterone sulfate (17alpha-hydroxyandrost-4-en-3-one; product: androst-4-en-3-one 17-sulfate); 3'-phosphoadenylylsulfate + estrone <=> adenosine 3',5'-bisphosphate + estrone sulfate (product: estra-1,3,5(10)-trien-17-one 3-sulfate); 3'-phosphoadenylylsulfate + etiocholanone <=> adenosine 3',5'-bisphosphate + etiocholanone sulfate (3alpha-hydroxy-5beta-androstan-17-one; product: 5beta-androstan-17-one 3-sulfate); 3'-phosphoadenylylsulfate + pregnenolone <=> adenosine 3',5'-bisphosphate + pregnenolone sulfate (3beta-hydroxypregn-5-en-20-one; product: pregn-5-en-20-one 3-sulfate); 3'-phosphoadenylylsulfate + testosterone <=> adenosine 3',5'-bisphosphate + testosterone sulfate (17beta-hydroxyandrost-4-en-3-one; product: androst-4-en-3-one 17-sulfate); little or no activity with pregn-4-ene-11beta,21-diol-3,20-dione/cortisol and oestra-1,3,5(10)-triene-3,17beta-diol-3 methyl ether/17beta-oestradiol-3 methyl ether
Specific activity: 0.0201 µmol/min/mg
Localisation: cytosol
Source tissue: adrenal gland (foetal); fetus (foetal tissue is a much richer source of enzyme than adult)
Subunits: dimer (2 * 34000, SDS-PAGE)
Molecular weight: 34000 Da (2 * 34000, SDS-PAGE); 68000 Da (sucrose density gradient ultracentrifugation)
pH optimum: 6.8
Storage: -70°C, stored in glass ampoules , 0.05 M Tris-HCl buffer, pH 7.5, 0.1 mM DTT, 2% propylene glycol, 1 mg/ml protein, no significant difference in activity observed after storage for 3.5 months

Gower, D.B.; Cooke, G.M.; Ferguson, S.E. Sulphoconjugation of steroids in porcine liver. Partial purification of the cytosolic sulphotransferases for pregnenolone and 5alpha-androst-16-en-3beta-ol (1982), FEBS Lett., 150, 507-510.
Organisms: Sus scrofa
Protein: pig
Substrates and products: 3'-phosphoadenylylsulfate + 5alpha-androst-16-en-3beta-ol <=> adenosine 3',5'-bisphosphate + ?; 3'-phosphoadenylylsulfate + pregnenolone <=> adenosine 3',5'-bisphosphate + pregnenolone sulfate (product: pregn-5-en-20-one 3-sulfate)
Localisation: cytoplasm; cytosol
pH optimum: 8
pH range: 7.5-9.3
Temperature optimum: 37 °C
Temperature range: 20-45 °C
Storage: -20°C, storage for up to 2 months results in no decrease in activity
Purification: partial

Singer, S.S.; Federspiel, M.J.; Green, J.; Lewis, W.G.; Martin, V.; Witt, K.R.; Tappel, J. Enzymatic sulfation of steroids. XV. Studies differentiating between rat liver androgen, estrogen, bile acid, glucocorticoid and phenol sulfotransferases (1982), Biochim. Biophys. Acta, 700, 110-117.
Organisms: Rattus norvegicus, Rattus norvegicus Sprague-Dawley
Protein: rat; male and female; Sprague-Dawley [Rattus norvegicus]; Sprague-Dawley [Rattus norvegicus Sprague-Dawley]
Substrates and products: 3'-phosphoadenylylsulfate + 2-naphthol <=> adenosine 3',5'-bisphosphate + 2-naphthyl sulfate [Rattus norvegicus, Rattus norvegicus Sprague-Dawley]; 3'-phosphoadenylylsulfate + glycolithocholate <=> adenosine 3',5'-bisphosphate + ? [Rattus norvegicus, Rattus norvegicus Sprague-Dawley]; also sulfates estrogens and glucocorticoids to lesser extents [Rattus norvegicus, Rattus norvegicus Sprague-Dawley]
Localisation: cytoplasm [Rattus norvegicus]
Source tissue: liver [Rattus norvegicus]
Names used: phenol sulfotransferase [Rattus norvegicus]; sulfotransferase II [Rattus norvegicus]

Sugiyama, Y.; Stolz, A.; Sugimoto, M.; Kuhlenkamp, J.; Yamada, T.; Kaplowitz, N. Identification and partial purification of a unique phenolic steroid sulphotransferase in rat liver cytosol (1984), Biochem. J., 224, 947-953.
Organisms: Rattus norvegicus, Rattus norvegicus Sprague-Dawley
Protein: rat; Sprague-Dawley; male rats [Rattus norvegicus]; Sprague-Dawley [Rattus norvegicus Sprague-Dawley]
Substrates and products: 3'-phosphoadenylylsulfate + 17alpha-estradiol <=> adenosine 3',5'-bisphosphate + ? (estra-1,3,5(10)-triene-3,17alpha-diol) [Rattus norvegicus, Rattus norvegicus Sprague-Dawley]; 3'-phosphoadenylylsulfate + 17beta-estradiol <=> adenosine 3',5'-bisphosphate + ? (estra-1,3,5(10)-triene-3,17alpha-diol) [Rattus norvegicus, Rattus norvegicus Sprague-Dawley]; oestrone 3-sulfate is no substrate, no taurolithocholate sulfotransferase activity [Rattus norvegicus, Rattus norvegicus Sprague-Dawley]
Inhibitors (-): estradiol (substrate inhibition above 0.002 mM) [Rattus norvegicus]
KM: 0.0013 mM for estradiol (pH 7.6, 37°C) [Rattus norvegicus]
Specific activity: 0.00071 µmol/min/mg [Rattus norvegicus]
Localisation: cytosol [Rattus norvegicus]
Source tissue: liver [Rattus norvegicus]
Subunits: dimer (1 * 32500 + 29500, SDS-PAGE) [Rattus norvegicus]
Molecular weight: 32500 Da (1 * 32500 + 29500, SDS-PAGE) [Rattus norvegicus]
pH optimum: 5.5 (substrate estradiol) [Rattus norvegicus]; 5.5-6 [Rattus norvegicus]; 6 (substrate estrone) [Rattus norvegicus]; 7-8 (biphasic pH optimum, activity for estradiol, but not estrone) [Rattus norvegicus]
pH range: 5-9 [Rattus norvegicus]
Purification: partial [Rattus norvegicus]

Takikawa, H.; Stolz, A.; Kaplowitz, N. Purification of a 32.5 kDa monomeric sulfotransferase from rat liver with activity for bile acids and phenolic steroids (1986), FEBS Lett., 207, 193-197.
Organisms: Rattus norvegicus, Rattus norvegicus Sprague-Dawley
Protein: rat; Sprague-Dawley; male rats [Rattus norvegicus]; Sprague-Dawley [Rattus norvegicus Sprague-Dawley]
Substrates and products: 3'-phosphoadenylyl sulfate + taurolithocholate <=> adenosine 3',5'-bisphosphate + taurolithocholate 3-sulfate [Rattus norvegicus, Rattus norvegicus Sprague-Dawley]; 3'-phosphoadenylylsulfate + 17beta-estradiol <=> adenosine 3',5'-bisphosphate + ? (estra-1,3,5(10)-triene-3,17alpha-diol) [Rattus norvegicus, Rattus norvegicus Sprague-Dawley]; activity for bile acids and phenolic steroids [Rattus norvegicus, Rattus norvegicus Sprague-Dawley]
Specific activity: 0.000831 µmol/min/mg [Rattus norvegicus]
Source tissue: liver [Rattus norvegicus]
Subunits: monomer (1 * 32500, SDS-PAGE) [Rattus norvegicus]
Molecular weight: 32500 Da [Rattus norvegicus]; 60000-70000 Da (gel filtration) [Rattus norvegicus]
Stability: marked instability, addition of 20% glycerol improves stability [Rattus norvegicus]

Falany, C.N.; Vasquez, M.E.; Kalb, J.M. Purification and characterization of human liver dehydroepiandrosterone sulphotransferase (1989), Biochem. J., 260, 641-646.
Organisms: Homo sapiens
Substrates and products: 3'-phosphoadenylylsulfate + 17beta-estradiol estra-1,3,5(10)-triene-3,17alpha-diol; products: adenosine 3',5'-bisphosphate +; 3'-phosphoadenylylsulfate + 3alpha-hydroxy-5alpha-androstan-17-one androsterone; products: adenosine 3',5'-bisphosphate + 5alpha-androstan-17-one 3-sulfate androsterone sulfate; 3'-phosphoadenylylsulfate + 3beta-hydroxy-5alpha-androstan-17-one epiandrosterone; products: adenosine 3',5'-bisphosphate + 5alpha-androstan-17-one 3-sulfate; 3'-phosphoadenylylsulfate + androst-5-ene-3beta,17beta-diol -> adenosine 3',5'-bisphosphate +; 3'-phosphoadenylylsulfate + estrone <=> adenosine 3',5'-bisphosphate + estrone sulfate estra-1,3,5(10)-trien-17-one 3-sulfate; 3'-phosphoadenylylsulfate + etiocholanone 3alpha-hydroxy-5beta-androstan-17-one; products: adenosine 3',5'-bisphosphate + etiocholanone sulfate 5beta-androstan-17-one 3-sulfate; 3'-phosphoadenylylsulfate + pregnenolone <=> adenosine 3',5'-bisphosphate + pregnenolone sulfate pregn-5-en-20-one 3-sulfate; 3'-phosphoadenylylsulfate + testosterone 17beta-hydroxyandrost-4-en-3-one; products: adenosine 3',5'-bisphosphate + testosterone sulfate androst-4-en-3-one 17-sulfate; no activity towards p-nitrophenol or dopamine; products: (not stated)
Inhibitors (-): adenosine 3',5'-bisphosphate; pregnenolone substrate inhibition
Localisation: cytosol; endoplasmic reticulum; Golgi apparatus; membrane
Source tissue: liver
Subunits: dimer
Molecular weight: 68000 70000 gel filtration
Names used: DHEA sulphotransferase
KM (mM): 0.0016 3beta-hydroxyandrost-5-ene-17-one pH 7.5,
Organism: human
Specific activity (µmol/min/mg): 0.133
Ki (mM): 0.0016 adenosine 3',5'-bisphosphate pH 7.5

Borthwick, E.B.; Burchell, A.; Coughtrie, M.W.H. Purification and immunochemical charcterization of a male-specific rat liver oestrogen sulphotransferase (1993), Biochem. J., 289, 719-725.
Organisms: Rattus norvegicus
Protein: rat; Wistar, male
Natural substrates and products: 3'-phosphoadenylylsulfate + dehydroepiandrosterone <=> adenosine 3',5'-bisphosphate + dehydroepiandrosterone 3-sulfate (major pathway in the metabolism of steroid hormones)
Substrates and products: 3'-phosphoadenylylsulfate + 17beta-estradiol <=> adenosine 3',5'-bisphosphate + ?; 3'-phosphoadenylylsulfate + 2-naphthol <=> adenosine 3',5'-bisphosphate + 2-naphthyl sulfate; 3'-phosphoadenylylsulfate + dehydroepiandrosterone <=> adenosine 3',5'-bisphosphate + dehydroepiandrosterone 3-sulfate; 3'-phosphoadenylylsulfate + estriol <=> adenosine 3',5'-bisphosphate + estriol sulfate; 3'-phosphoadenylylsulfate + estrone <=> adenosine 3',5'-bisphosphate + estrone sulfate; 3'-phosphoadenylylsulfate + pregnenolone <=> adenosine 3',5'-bisphosphate + pregnenolone sulfate; 3'-phosphoadenylylsulfate + testosterone <=> adenosine 3',5'-bisphosphate + testosterone sulfate; not active towards androgens
Specific activity: 0.0035 µmol/min/mg
Source tissue: brain; kidney; liver
Subunits: monomer (1 * 32500, SDS-PAGE)
Molecular weight: 32500 Da (gel filtration)
Purification: male-specific enzyme

Forbes-Bamforth, K.J.; Coughtrie, M.W.H. Identification of a new adult human liver sulfotransferase with specificity for endogenous and xenobiotic estrogens (1994), Biochem. Biophys. Res. Commun., 198, 707-711.
Organisms: Homo sapiens
Protein: human
Natural substrates and products: 3'-phosphoadenylylsulfate + dehydroepiandrosterone -> adenosine 3',5'-bisphosphate + dehydroepiandrosterone 3-sulfate (sulfation is an important pathway for biotransformation and inactivation of drugs, xenobiotics, monoamine and catecholamine neurotransmitters and steroid hormones)
Substrates and products: 3'-phosphoadenylylsulfate + estrone <=> adenosine 3',5'-bisphosphate + estrone sulfate; specific for endogenous and xenobiotic estrogens
Localisation: cytosol
Source tissue: liver (isoenzyme in adult liver)
Molecular weight: 33000 Da (immunoblot analysis, antibodies against rat liver sulfotransferases)
Names used: EST

Hobkirk, R. Sulfation by guinea pig chorion and uterus: Differential action towards estrone and estradiol (1996), J. Steroid Biochem. Mol. Biol., 59, 479-484.
Organisms: Cavia porcellus
Protein: guinea pig; english shorthair
Substrates and products: 3'-phosphoadenylylsulfate + 17beta-estradiol <=> adenosine 3',5'-bisphosphate + ? (chorion enzyme catalyzes sulfation of estradiol at about double the velocity of estrone); 3'-phosphoadenylylsulfate + estrone <=> adenosine 3',5'-bisphosphate + estrone sulfate
Localisation: cytosol; membrane
Source tissue: chorion; uterus

Luu-The, V.; Bernier, F.; Dufort, I. Steroid sulfotransferases (1996), J. Endocrinol., 150, 87-97.
Organisms: Bos taurus, Cavia porcellus, Homo sapiens, Rattus norvegicus
Protein: bovine [Bos taurus]; guinea pig [Cavia porcellus]; human [Homo sapiens]; rat [Rattus norvegicus]
Natural substrates and products: 3'-phosphoadenylylsulfate + dehydroepiandrosterone <=> adenosine 3',5'-bisphosphate + dehydroepiandrosterone 3-sulfate [Cavia porcellus, Rattus norvegicus]; 3'-phosphoadenylylsulfate + dehydroepiandrosterone <=> adenosine 3',5'-bisphosphate + dehydroepiandrosterone 3-sulfate (conversion of steroids to their inactive sulfated forms, plays a major role in the control of estrogen levels in target tissues) [Homo sapiens]
Substrates and products: 3'-phosphoadenylylsulfate + 17beta-estradiol <=> adenosine 3',5'-bisphosphate + ? [Cavia porcellus, Homo sapiens, Rattus norvegicus]; 3'-phosphoadenylylsulfate + 3alpha-hydroxy-5alpha-androstan-17-one <=> adenosine 3',5'-bisphosphate + 5alpha-androstan-17-one 3-sulfate [Cavia porcellus, Homo sapiens]; 3'-phosphoadenylylsulfate + allopregnenolone -> adenosine 3',5'-bisphosphate + allopregnenolone sulfate [Cavia porcellus]; 3'-phosphoadenylylsulfate + dehydroepiandrosterone <=> adenosine 3',5'-bisphosphate + dehydroepiandrosterone 3-sulfate [Homo sapiens]; 3'-phosphoadenylylsulfate + pregnenolone <=> adenosine 3',5'-bisphosphate + pregnenolone sulfate [Cavia porcellus, Homo sapiens, Rattus norvegicus]
Localisation: cytosol [Cavia porcellus, Homo sapiens, Rattus norvegicus]
Source tissue: adrenal gland [Cavia porcellus, Homo sapiens, Bos taurus]; liver [Cavia porcellus, Homo sapiens, Rattus norvegicus, Bos taurus]; placenta [Homo sapiens, Bos taurus]
Cloning: DHEA-ST cDNA cloned and sequenced from human adrenal cDNA library, expression vectors transfected into 293 cells, gene hEST, Hugo nomenclature named it STM gene, because it also codes for monoamine-sulfating phenolsulfotransferase M-PST [Homo sapiens]
Application: medicine (characterization of the mechanism of regulation and action of DHEA-ST should lead to a better understanding of the control of adrenal androgen production as well as a better knowledge of the role of DHEAS in the androgen-and estrogen-sensitive disorders) [Homo sapiens]
Names used: DHEA sulphotransferase [Homo sapiens]; DHEA-ST [Homo sapiens]

Chetrite, G.; Pasqualini, J.R. Steroid sulphotransferase and 17beta-hydroxysteroid dehydrogenase activities in Ishikawa human endometrial adenocarcinoma cells (1997), J. Steroid Biochem. Mol. Biol., 61, 27-34.
Organisms: Homo sapiens
Protein: human
Substrates and products: 3'-phosphoadenylylsulfate + 17beta-estradiol <=> adenosine 3',5'-bisphosphate + ?; 3'-phosphoadenylylsulfate + estriol <=> adenosine 3',5'-bisphosphate + estriol sulfate; 3'-phosphoadenylylsulfate + estrone <=> adenosine 3',5'-bisphosphate + estrone sulfate; very limited sulfotransferase activity against dehydroepiandrosterone, testosterone and pregnenolone
KM: 0.00001 mM for 17beta-estradiol (pH 7.4, 37°C); 0.0000105 mM for estrone (pH 7.4, 37°C)
Source tissue: endometrial cell line (Ishikawa adenocarcinoma)

Kakuta, Y.; Pedersen, L.C.; Chae, K.; Song, W.C.; Leblanc, D.; London, R.; Carter, C.W.; Negishi, M. Mouse steroid sulfotransferases. Substrate specificity and preliminary X-ray crystallographic analysis (1998), Biochem. Pharmacol., 55, 313-317.
Organisms: Mus musculus
Protein: mouse
Natural substrates and products: 3'-phosphoadenylylsulfate + dehydroepiandrosterone <=> adenosine 3',5'-bisphosphate + dehydroepiandrosterone 3-sulfate
Substrates and products: 3'-phosphoadenylylsulfate + 17beta-estradiol <=> adenosine 3',5'-bisphosphate + ?; 3'-phosphoadenylylsulfate + diethylstilbestrol <=> adenosine 3',5'-bisphosphate + diethylstilbestrol sulfate (synthetic estrogen)
KM: 0.00046 mM for diethylstilbestrol (pH 7.9, 37°C)
Localisation: cytosol
Source tissue: liver; uterus
Subunits: monomer (1 * 37600, recombinant protein, SDS-PAGE)
Molecular weight: 37600 Da (1 * 37600, recombinant protein, SDS-PAGE)
Cloning: 3 isoenzymes cloned and expressed in Escherichia coli
Names used: Pst

Park, B.C.; Lee, Y.C.; Strott, C.A. Testosterone sulfotransferase: Evidence in the guinea pig that this reaction is carried out by 3alpha-hydroxysteroid sulfotransferase (1999), Steroids, 64, 510-517.
Organisms: Cavia porcellus
Protein: guinea pig
Natural substrates and products: 3'-phosphoadenylylsulfate + dehydroepiandrosterone <=> adenosine 3',5'-bisphosphate + dehydroepiandrosterone 3-sulfate
Substrates and products: 3'-phosphoadenylylsulfate + 17beta-estradiol <=> adenosine 3',5'-bisphosphate + ? (3alphaHST isoform); 3'-phosphoadenylylsulfate + 3alpha-hydroxy-5alpha-androstan-17-one <=> adenosine 3',5'-bisphosphate + 5alpha-androstan-17-one 3-sulfate (3alphaHST isoform); 3'-phosphoadenylylsulfate + allopregnanolone -> adenosine 3',5'-bisphosphate + allopregnanolone sulfate; 3'-phosphoadenylylsulfate + allopregnenolone <=> adenosine 3',5'-bisphosphate + allopregnenolone sulfate (3alphaHST isoform); 3'-phosphoadenylylsulfate + dehydroepiandrosterone <=> adenosine 3',5'-bisphosphate + dehydroepiandrosterone 3-sulfate (3betaHST isoform); 3'-phosphoadenylylsulfate + pregnenolone <=> adenosine 3',5'-bisphosphate + pregnenolone sulfate (3betaHST isoform); 3'-phosphoadenylylsulfate + testosterone <=> adenosine 3',5'-bisphosphate + testosterone sulfate (3alphaHST isoform; product: only 3alpha-hydroxysteroid isoform, 3beta-hydroxysteroid isoform exhibits no TST activity); estrone is no substrate
KM: 0.000125 mM for 17beta-estradiol (pH 7.7, 37°C, 3-alphaHST isoform); 0.00019 mM for allopregnanolone (pH 7.7, 37°C, 3-alphaHST isoform); 0.0002 mM for testosterone (pH 7.7, 37°C, 3-alphaHST isoform); 0.00025 mM for pregnenolone (pH 7.7, 37°C, 3-betaHST isoform); 0.00026 mM for androsterone (pH 7.7, 37°C, 3-alphaHST isoform); 0.000788 mM for dehydroepiandrosterone (pH 7.7, 37°C, 3-betaHST isoform)
Localisation: cytosol
Source tissue: adrenal gland; liver; both 3alphaHST and 3betaHST activities are essentially undetectable in the testis; prostate (small but detectable amount of 3alphaHST activity); small intestine
pH optimum: 5.5-6 (activity with 3alpha-hydroxysteroid); 6.5-7 (3betahydroxysteroid activity)
Cloning: 3alphaHST and 3betaHST cDNA cloned and overexpressed in Escherichia coli
Purification: TST
Names used: 3alpha-hydroxysteroid sulfotransferase; testosterone sulfotransferase

Rouleau, M.; Marsolais, F.; Richard, M.; Nicolle, L.; Voigt, B.; Adam, G.; Varin, L. Inactivation of brassinosteroid biological activity by a salicylate-inducible steroid sulfotransferase from Brassica napus (1999), J. Biol. Chem., 274, 20925-20930.
Organisms: Brassica napus
Protein: cv. Westar
Substrates and products: 3'-phosphoadenylylsulfate + (22S,23S)-28-homobrassinolide <=> adenosine 3',5'-bisphosphate + (22S,23S)-28-homobrassinolide sulfate; 3'-phosphoadenylylsulfate + (22S,23S)-28-homocastasterone <=> adenosine 3',5'-bisphosphate + (22S,23S)-28-homocastasterone sulfate; 3'-phosphoadenylylsulfate + 17beta-estradiol <=> adenosine 3',5'-bisphosphate + ?; 3'-phosphoadenylylsulfate + 17beta-estradiol 3-methyl ether <=> adenosine 3',5'-bisphosphate + ?; 3'-phosphoadenylylsulfate + 24-epibrassinolide <=> adenosine 3',5'-bisphosphate + 24-epibrassinolide sulfate (sulfonation leads to the loss of biological activity); 3'-phosphoadenylylsulfate + 24-epicastasterone <=> adenosine 3',5'-bisphosphate + 24-epicastasterone sulfate; 3'-phosphoadenylylsulfate + 24-epicastasterone <=> adenosine 3',5'-bisphosphate + 24-epicastasterone sulfate (highest affinity); 3'-phosphoadenylylsulfate + 24-epicastasterone -> adenosine 3',5'-bisphosphate + 24-epicastasterone 3-sulfate; 3'-phosphoadenylylsulfate + 24-epiteasterone <=> adenosine 3',5'-bisphosphate + 24-epiteasterone sulfate; 3'-phosphoadenylylsulfate + 6-deoxo-24-epicastasterone <=> adenosine 3',5'-bisphosphate + 6-deoxo-24-epicastasterone sulfate; little or no activity with brassinolide, (22S,23R)-28-homobrassinolide, and 22-deoxy-24-epiteasterone
Inhibitors (-): 24-epicathasterone (substrate inhibition above 0.005 mM); 24-epiteasterone (substrate inhibition above 0.005 mM)
KM: 0.0014 mM for 24-epicathasterone (pH 7.5, 25°C); 0.0042 mM for 24-epiteasterone (pH 7.5, 25°C)
Source tissue: seedling
Cloning: genomic library constructed in pTZ18R, expression of recombinant BNST3 in Escherichia coli
Purification: recombinant enzyme, expressed in Escherichia coli

Faucher, F.; Lacoste, L.; Dufort, I.; Luu-The, V. High metabolization of catecholestrogens by type 1 estrogen sulfotransferase (hEST1) (2001), J. Steroid Biochem. Mol. Biol., 77, 83-86.
Organisms: Homo sapiens
Protein: human
Substrates and products: 3'-phosphoadenylylsulfate + 16-hydroxy-estradiol <=> adenosine 3',5'-bisphosphate + ?; 3'-phosphoadenylylsulfate + 2-hydroxy-estradiol <=> adenosine 3',5'-bisphosphate + ?; 3'-phosphoadenylylsulfate + 4-hydroxy-estradiol <=> adenosine 3',5'-bisphosphate + ?
Cloning: hEST1 and hEST2 cloned and overexpressed in Escherichia coli in fusion with GST
Purification: recombinant enzyme, expressed in Escherichia coli
Names used: hEST1

Meloche, C.A.; Falany, C.N. Expression and characterization of the human 3b-hydroxysteroid sulfotransferases (SULT2B1alpha and SULT2B1beta) (2001), J. Steroid Biochem. Mol. Biol., 77, 261-269.
Organisms: Homo sapiens
Protein: SULT2B1 (O00204), SULT2A1 (Q06520) (human; SULT2B1 (O00204): human, isoenzyme SULT2B1a; SULT2B1 (O00204): human, isoenzyme SULT2B1b; SULT2A1 (Q06520): human, isoenzyme DHEA-ST)
Natural substrates and products: 3'-phosphoadenylylsulfate + dehydroepiandrosterone <=> adenosine 3',5'-bisphosphate + dehydroepiandrosterone 3-sulfate (isoform SULT2B1 is capable of regulating the activity of adrenal androgens via their inactivation by sulfation)
Substrates and products: 3'-phosphoadenylylsulfate + 3beta-hydroxy-5alpha-androstan-17-one <=> adenosine 3',5'-bisphosphate + 5alpha-androstan-17-one 3-sulfate (SULT2B1 isoform); 3'-phosphoadenylylsulfate + androstenediol <=> adenosine 3',5'-bisphosphate + ? (SULT2B1 isoform); 3'-phosphoadenylylsulfate + dehydroepiandrosterone <=> adenosine 3',5'-bisphosphate + dehydroepiandrosterone 3-sulfate (SULT2B1 isoform); 3'-phosphoadenylylsulfate + genistein <=> adenosine 3',5'-bisphosphate + ?; 3'-phosphoadenylylsulfate + pregnenolone <=> adenosine 3',5'-bisphosphate + pregnenolone sulfate (SULT2B1 isoform); isoform SULT2B1, no activity detected towards testosterone, dihydrotestosterone, dexamethasone, beta-estradiol, cholesterol, cortisol, androsterone, or p-nitrophenol, no antibody reaction with EST, P-PST-1, M-PST, DHEA-ST, or ST1B2 during immunoblot analysis
KM: 0.0003 mM for 3'-phosphoadenylylsulfate (pH 7.4, 37°C, isoenzyme His-SULT2B1a); 0.0006 mM for 3'-phosphoadenylylsulfate (pH 7.4, 37°C, isoenzyme His-SULT2B1b); 0.0008 mM for 3'-phosphoadenylylsulfate (pH 7.4, 37°C, isoenzyme DHEA-ST); 0.0018 mM for pregnenolone (pH 7.4, 37°C, isoenzyme His-SULT2B1b); 0.0019 mM for 3beta-hydroxyandrost-5-ene-17-one (pH 7.4, 37°C, isoenzyme DHEA-ST); 0.0027 mM for pregnenolone (pH 7.4, 37°C, isoenzyme SULT2B1b); 0.003 mM for pregnenolone (pH 7.4, 37°C, isoenzyme His-SULT2B1a); 0.0044 mM for 3beta-hydroxyandrost-5-ene-17-one (pH 7.4, 37°C, isoenzyme His-SULT2B1a); 0.0049 mM for pregnenolone (pH 7.4, 37°C, isoenzyme DHEA-ST); 0.0072 mM for 3'-phosphoadenylylsulfate (pH 7.4, 37°C, isoenzyme SULT2B1a); 0.0072 mM for pregnenolone (pH 7.4, 37°C, isoenzyme SULT2B1a); 0.0093 mM for 3beta-hydroxyandrost-5-ene-17-one (pH 7.4, 37°C, isoenzyme SULT2B1a); 0.0096 mM for 3'-phosphoadenylylsulfate (pH 7.4, 37°C, isoenzyme SULT2B1b); 0.0109 mM for 3beta-hydroxyandrost-5-ene-17-one (pH 7.4, 37°C, isoenzyme His-SULT2B1b); 0.0185 mM for 3beta-hydroxyandrost-5-ene-17-one (pH 7.4, 37°C, isoenzyme SULT2B1b)
Localisation: cytosol
Source tissue: adrenal cortex; liver; no SULT2B1 in liver, colon, lung, kidney, brain, or testis; placenta (SULT2B1); prostate (SULT2B1)
Molecular weight: 39620 Da (isoform SULT2B1a); 41300 Da (isoform SULT2B1b)
Cloning: SULT2B1 gene encodes 2 isoforms, SULT2B1a and SULT2B1b, generated by alternate splicing of the first exon, cloned and expressed in Escherichia coli
Purification: SULT2B1
Names used: DHEA-ST; SULT2B1

Nakamura, Y.; Miki, Y.; Suzuki, T.; Nakata, T.; Darnel, A.D.; Moriya, T.; Tazawa, C.; Saito, H.; Ishibashi, T.; Takahashi, S.; Yamada, S.; Sasano, H. Steroid sulfatase and estrogen sulfotransferase in the atherosclerotic human aorta (2003), Am. J. Pathol., 163, 1329-1339.
Organisms: Homo sapiens
Protein: human
Source tissue: aorta (aortic smooth muscle cell line CRL-1999); muscle (aortic smooth muscle cell line CRL-1999)
Cloning: cDNA for isozymes STS and EST cloned
Names used: steroid sulfatase

Suzuki, T.; Nakata, T.; Miki, Y.; Kaneko, C.; Moriya, T.; Ishida, T.; Akinaga, S.; Hirakawa, H.; Kimura, M.; Sasano, H. Estrogen sulfotransferase and steroid sulfatase in human breast carcinoma (2003), Cancer Res., 63, 2762-2770.
Organisms: Homo sapiens
Protein: human
Application: medicine (isoenzyme STS plays important roles in regulating the in situ production of estrogens in breast carcinoma tissue, immunoreactivity of the enzymes is a potent prognostic factor for cancer)
Names used: steroid sulfatase; STS

Yasuda, S.; Liu, C.C.; Takahashi, S.; Suiko, M.; Chen, L.; Snow, R.; Liu, M.C. Identification of a novel estrogen-sulfating cytosolic SULT from zebrafish: molecular cloning, expression, characterization, and ontogeny study (2005), Biochem. Biophys. Res. Commun., 330, 219-225.
Organisms: Danio rerio
Protein: sult1st6 (Q6DHH8) (recombinant enzyme)
Substrates and products: 3'-phosphoadenylylsulfate + 17beta-estradiol -> adenosine 3',5'-bisphosphate + estradiol-17beta 3-sulfate; 3'-phosphoadenylylsulfate + 4-nitrophenol -> adenosine 3',5'-bisphosphate + 4-nitrophenyl sulfate; 3'-phosphoadenylylsulfate + beta-naphthol -> adenosine 3',5'-bisphosphate + 2-naphthyl sulfate; 3'-phosphoadenylylsulfate + butylated hydroxy anisole -> adenosine 3',5'-bisphosphate + ?; 3'-phosphoadenylylsulfate + caffeic acid -> adenosine 3',5'-bisphosphate + ?; 3'-phosphoadenylylsulfate + catechin -> adenosine 3',5'-bisphosphate + ?; 3'-phosphoadenylylsulfate + chlorogenic acid -> adenosine 3',5'-bisphosphate + ?; 3'-phosphoadenylylsulfate + daidzein -> adenosine 3',5'-bisphosphate + ?; 3'-phosphoadenylylsulfate + epigallocatechin gallate -> adenosine 3',5'-bisphosphate + ?; 3'-phosphoadenylylsulfate + estrone -> adenosine 3',5'-bisphosphate + ?; 3'-phosphoadenylylsulfate + genistein -> adenosine 3',5'-bisphosphate + ?; 3'-phosphoadenylylsulfate + kaempferol -> adenosine 3',5'-bisphosphate + ?; 3'-phosphoadenylylsulfate + myricetin -> adenosine 3',5'-bisphosphate + ?; 3'-phosphoadenylylsulfate + n-propyl gallate -> adenosine 3',5'-bisphosphate + ?; 3'-phosphoadenylylsulfate + quercetin -> adenosine 3',5'-bisphosphate + ?
KM: 0.0091 mM for 17beta-estradiol; 0.0235 mM for estrone; 0.0283 mM for n-propyl gallate
Specific activity: 0.0041 µmol/min/mg (activity with caffeic acid); 0.0046 µmol/min/mg (activity with catechin); 0.0059 µmol/min/mg (activity with chlorogenic acid); 0.0066 µmol/min/mg (activity with p-nitrophenol); 0.0108 µmol/min/mg (activity with butylated hydroxy anisole); 0.0154 µmol/min/mg (activity with daidzein); 0.0165 µmol/min/mg (activity with kaempferol); 0.0175 µmol/min/mg (activity with quercetin); 0.0184 µmol/min/mg (activity with genistein); 0.0191 µmol/min/mg (activity with 17beta-estradiol); 0.0265 µmol/min/mg (activity with myricetin); 0.0283 µmol/min/mg (activity with epigallocatechin gallate); 0.0302 µmol/min/mg (activity with estrone); 0.0345 µmol/min/mg (activity with n-propyl gallate); 0.038 µmol/min/mg (activity with beta-naphthol)
Localisation: cytosol
Subunits: x * 62000, SDS-PAGE
Molecular weight: 62000 Da (x * 62000, SDS-PAGE)
pH optimum: 6.5 (2 optima: pH 6.5 and pH 10-10.5, activity with estrone and n-propyl gallate); 10-10.5 (2 optima: pH 6.5 and pH 10-10.5, activity with estrone and n-propyl gallate)
Cloning: expressed in Escherichia coli BL21 using the pGEX-2TK expression system
Names used: SULT 1 isoform 6